Organism: Homo sapiens
Source: DisGeNet, disease

Members (2):
1. CREBBP, KAT6A

Category: Acute myeloid leukemia with t(8;16)(p11;p13) translocation